Possible Homo sapiens genes, matched automatically to the figure's text: PTEN, TSC2, TSC1, RHEB, ELF3, EIF4E, CCL7, MCL1, MMP9, CCL2, MMP3

Caption: Schematic illustration depicting the cellular pathways that lead to eIF4E activation and phosphorylation by Mnk1/2. The PI3K/Akt/mTORC1 pathway, which is frequently activated in human cancers, releases 4E-BPs from eIF4E, and enables eIF4E to bind eIF4G, which, in turn, assembles the eIF4F complex comprising eIF4E, eIF4G, eIF4A, and eIF3. Mnk1 and Mnk2, which are activated by Erk and by the stress inducible kinase p38, use eIF4G as a docking site to phosphorylate efficiently eIF4E. The phosphorylation of eIF4E is critical for its oncogenic activity, probably through the differential translation of proteins that are required for oncogenesis. The phosphorylation of eIF4E by Mnk1/2 provides a new avenue for cancer therapy. The inhibition of eIF4E phosphorylation could have similar consequences as the inhibition mTORC1 by rapalaogs, but with the advantage that it does not elicit the activation of Akt as a result of the inhibition of the negative feedback loops mediated by mTORC1.
Paper: Mnk earmarks eIF4E for cancer therapy. Nissim Hay. Proc Natl Acad Sci U S A. 2010 Aug 10;107(32):13975-13976. PMC2922518, F1
Pathway figure: Schematic illustration depicting the cellular pathways that lead to eIF4E activation and phosphorylation by Mnk1/2
